Relations of Homo sapiens NUMB in PhosphoSitePlus, through Pathway Commons

NUMB has its phosphorylation controlled by AAK1 [PMID 18657069]; PRKCI [PMID 16105844, 17609107, 21712546, 21775625, 21983960, 22115753 and 12 more]; PRKCZ [PMID 17609107, 21775625, 21983960].